CPD-166 (cpd24351) in ModelSEED biochemistry

formula C86H142O9P, charge -1, mass 1350.0; SMILES CC(C)=CCC/C(C)=C/CC/C(C)=C/CC/C(C)=C\CC/C(C)=C\CC/C(C)=C\CC/C(C)=C\CC/C(C)=C\CC/C(C)=C\CC/C(C)=C\CC/C(C)=C\CC/C(C)=C\CC/C(C)=C\CC/C(C)=C\CC/C(C)=C\CCC(C)CCOP(=O)([O-])O[C@@H]1O[C@H](CO)[C@@H](O)[C@H](O)[C@H]1O; InChIKey YRJQNWAWJNIMPJ-GANPGUSSSA-M

Synonyms: a dolichyl beta-D-glucosyl phosphate

MetaCyc CPD-166

Formed in:
- DOLICHOLP + UDP-GLUCOSE <=> UDP + CPD-166 (rxn17502, EC 2.4.1.117)
- UDP-glucose + DOLICHOLP <=> UDP + CPD-166 (rxn30574, EC 2.4.1.117, 2.4.1.117-)
- CPD-166 [inside] <=> CPD-166 [outside] (rxn42519)
Consumed in:
- H2O + CPD-166 <=> H+ + beta-D-Glucose + DOLICHOLP (rxn17877, EC 3.1.4.48)
- CPD-166 + CPD-5168 <=> H+ + CPD-5169 + DOLICHOLP (rxn24095, EC 2.4.1.267)
- CPD-166 + CPD-5169 <=> H+ + CPD-5170 + DOLICHOLP (rxn24097, EC 2.4.1.265)
- CPD-166 + CPD-5170 <=> H+ + DOLICHOLP + OLIGOSACCHARIDE-DIPHOSPHODOLICHOL (rxn24099, EC 2.4.1.256)
- CPD-166 + CPD-5170 <=> Oligosaccharide-PP-Dol + DOLICHOLP (rxn30857)
- CPD-166 + CPD-5170 <=> H+ + DOLICHOLP + CPD-18076 (rxn42839, EC 2.4.1.256)
- H2O + CPD-166 <=> D-Glucose + H+ + DOLICHOLP (rxn43541, EC 3.1.4.48)